Pathway figure: (A-B) Neuroinflammatory pathway linking systemic illness to delirium and long-term cognitive decline
Paper: Delirium in Hospitalized Older Adults: A Narrative Review. Alexander Muacevic, et al. Cureus. 2026 May 31;18(5). PMC13318095, F1

Caption: Source: Reproduced from Maldonado [11]. Permission obtained from John Wiley & Sons, Inc. via Copyright Clearance Center
